Pathway figure: Shared activation signals triggering both the complement system and inflammasome pathways
Paper: Complement and inflammasome crosstalk in chronic inflammation. Larisa Janžič, et al. Front Immunol. 2026 Mar 30;17(NA). PMC13070769, F2
Automatic matches of the figure's words to Homo sapiens gene names (unchecked): GSDMD, TLR4, NEK7, NLRP3, CP

Caption: Shared activation signals triggering both the complement system and inflammasome pathways. The complement system and inflammasomes are often co-activated by common danger signals from pathogens or tissue damage. (1) PAMPs, such as components of Gram-negative bacteria (LPS), activate complement pathways in blood plasma while simultaneously engaging PRRs on immune cells (e.g., TLR4). The complement MAC, like microbial pore-forming toxins, induces ion fluxes that promote inflammasome assembly. (2) DAMPs released during sterile tissue injury, including extracellular ATP, promote K+ efflux and activate inflammasomes via purinergic receptors, while also triggering complement activation on damaged or unprotected membranes. (3) Mitochondrial damage and cellular stress generate ROS and release mitochondrial DAMPs, which are potent activators of the NLRP3 inflammasome and can also amplify complement activation, reinforcing inflammatory signaling. (4) Crystalline and particulate stimuli, such as uric acid crystals, silica, asbestos, and amyloid-β aggregates, cause lysosomal damage after phagocytosis, leading to inflammasome activation. These particulates also directly (by binding to C1q) or indirectly activate the complement cascade, generating pro-inflammatory mediators such as C3a and C5a. PAMPs, Pathogen-associated molecular patterns; LPS, Lipopolysaccharide; PRRs, Pattern-recognition receptors; TLR4, Toll-like receptor 4; MAC, Membrane attack complex; DAMPs, Damage-associated molecular patterns; ROS, Reactive oxygen species; NLRP3, NOD, Nucleotide-binding oligomerization domain, LRR, leucine-rich repeat; PYD, pyrin domain -containing protein 3; GSDMD, Gasdermin D; GSDMD NT fragments, Gasdermin D N-terminal fragments; ASC, Apoptosis-associated speck-like protein containing a caspase recruitment domain; NEK7, NIMA-related kinase 7; CP, Classical pathway; AP, Alternative pathway; LP, Lectin pathway
